Automatic matches of the figure's words to Homo sapiens gene names (unchecked): MAP2K3, MAP2K6, MAP3K1, MAP3K2, MAP3K3, MAP3K4, MAP3K5, MAP3K6, MAP3K7, MAP3K8, MAP3K9, MAP3K10, MAP3K11, MAP3K12, MAP3K13, MAP3K14, MAP3K15, MAP3K19, MAP3K20, MAP3K21, ARAF, BRAF, RAF1, TAOK1, TAOK2, TAOK3, BMP2, SMAD1, GARS1, SMAD4, SMAD5, SMAD6, SMAD7, SMAD9, SMAD2, SMAD3, CRK, MAPK14, MAPK1, AIMP2, GRAP2, AHSA1, POLDIP2, MAPK11, MAPK12, MAPK13

Caption: BMP-2 pathway and its mechanism to activate osteogenic marker. Abbreviations: BMP-2 (bone morphogenetic protein-2) MAP3K (Mitogen Activated Protein (MAP) kinase kinase kinase), MKK3 (Mitogen-activated protein kinase kinase 3), MKK6 (MAP kinase kinase 6), SMAD1 (mother against decapentaplegic homologs proteins 1), SMAD 5 (mother against decapentaplegic homologs proteins 5), SMAD 4 (mother against decapentaplegic homologs proteins 4)
Paper: Pathogenesis of Shoulder Calcific Tendinopathy. Rami Kaplan, et al. Int J Mol Sci. 2026 Mar;27(5). PMC12984370, F1
Pathway figure: BMP-2 pathway and its mechanism to activate osteogenic marker
